Virtual Cell model, repository smgroves/VCell_Analysis: 006_04_26 CPC_metacentric_relaxed_MCF10A_chr19_PMP1

cloned from '006_04_26 CPC_metacentric_relaxed_MCF10A_chr19_PMP1' owned by user aca9pw
cloned from '01_06_26 CPC_metacentric_relaxed_MCF10A_chr19_PMP1_CPCactive_newKcat' owned by user smgroves
cloned from '01_03_26 CPC_metacentric_relaxed_MCF10A_chr19_PMP1_CPCactive' owned by user aca9pw
cloned from '06_21_25 CPC_metacentric_relaxed_model' owned by user 234.rosee
cloned from '02_24_25 CPC_metacentric_relaxed_model' owned by user aca9pw
cloned from '10_16_23_CPC_relaxed_RefModel_128x64' owned by user smgroves
cloned from '08_21_23_CPC_relaxed_RefModel_Mps1_phos_Plk1a transactiv' owned by user aca9pw
cloned from 'sam_07_31_23_CPC_model_relaxed_IX_hdiffusion_LineGeometry_.01um' owned by user sampresman
cloned from '07_31_23_CPC_model_relaxed_IX_hdiffusion_LineGeometry_.02um_dslow' owned by user aca9pw
cloned from 'sam_07_17_23_CPC_model_relaxed_IX_hdiffusion_LineGeometry_.02um' owned by user sampresman
cloned from '06_14_23_CPC_model_relaxed_IX_kpps' owned by user aca9pw

Compartments: void; chr

Species
- HASPINi [chr]: initial (HASPIN_ic * ((x >= L_has_x3) && (x <= R_has_x4)))
- HASPINa [chr]: initial 0
- PLK1a [chr]: initial (PLK1_ic * PLK1a_frac)
- H3 [chr]: initial ((Histone_ic * ((y < kin_y1) || (y > kin_y2))) + ((Histone_ic * Histone_densadj) * ((y >= kin_y1) && (y <= kin_y2))))
- pH3 [chr]: initial 0
- pKNL1 [chr]: initial 0
- BUB1a [chr]: initial BUB1_ic
- H2A [chr]: initial ((Histone_ic * Havail_arms * ((y < kin_y1) || (y > kin_y2))) + ((Histone_ic * Histone_densadj * Havail_cent) * ((y >= kin_y1) && (y <= kin_y2))))
- pH2A [chr]: initial 0
- SGO1 [chr]: initial SGO1_ic
- pH2A_SGO1 [chr]: initial 0
- CPCi [chr]: initial (CPC_ic * CPCi_frac)
- pH3_CPCi [chr]: initial 0
- pH2A_SGO1_CPCi [chr]: initial 0
- CPCa [chr]: initial (CPC_ic * CPCa_frac)
- pH3_CPCa [chr]: initial 0
- pH2A_SGO1_CPCa [chr]: initial 0
- PLK1i [chr]: initial (PLK1_ic * PLK1i_frac)
- TTKi [chr]: initial (TTK_ic * TTKi_frac)
- pTTKi [chr]: initial 0
- TTKa [chr]: initial (TTK_ic * TTKa_frac)
- pTTKa [chr]: initial 0
- NDC80 [chr]: initial (NDC80_ic * (((x >= R_kin_x1) && (x <= R_kin_x2) && (y >= kin_y1) && (y <= kin_y2)) || ((x >= L_kin_x1) && (x <= L_kin_x2) && (y >= kin_y1) && (y <= kin_y2))))
- pNDC80 [chr]: initial 0
- NDC80_TTKi [chr]: initial 0
- NDC80_pTTKi [chr]: initial 0
- pNDC80_TTKi [chr]: initial 0
- pNDC80_pTTKi [chr]: initial 0
- NDC80_TTKa [chr]: initial 0
- NDC80_pTTKa [chr]: initial 0
- pNDC80_TTKa [chr]: initial 0
- pNDC80_pTTKa [chr]: initial 0
- KNL1 [chr]: initial (KNL1_ic * (((x >= R_kin_x1) && (x <= R_kin_x2) && (y >= kin_y1) && (y <= kin_y2)) || ((x >= L_kin_x1) && (x <= L_kin_x2) && (y >= kin_y1) && (y <= kin_y2))))
- SGO1_CPCi [chr]: initial 0
- SGO1_CPCa [chr]: initial 0
- H3_CPCi [chr]: initial 0
- H3_CPCa [chr]: initial 0
- I [chr]: initial ((Histone_ic * I_arms * ((y < kin_y1) || (y > kin_y2))) + ((Histone_ic * I_cent) * ((y >= kin_y1) && (y <= kin_y2))))
- H3S10rep [chr]: initial Histone_ic
- pH3S10rep [chr]: initial 0
- pKNL1_bub1a [chr]: initial 0
- BUB1a_pknl1 [chr]: initial 0

Reactions
1. HASPIN_activation_PLK1a: HASPINi [chr] => HASPINa [chr]
   modifier: PLK1a [chr]
   rate = ((Vmax * HASPINi) / (Km + HASPINi))
   with Km = KmPLK1 uM, Vmax = (kcatPLK1 * PLK1a) uM.s-1
   in chr
2. HASPIN_deactivation: HASPINa [chr] => HASPINi [chr]
   rate = ((Kf * HASPINa) - (Kr * HASPINi))
   with Kf = kpp s-1, Kr = 0 s-1
   in chr
3. H3_phos_HASPINa: H3 [chr] <=> pH3 [chr]
   modifier: HASPINa [chr]
   rate = ((Vmax * H3) / (Km + H3))
   with Km = KmH3 uM, Vmax = (kcat * HASPINa) uM.s-1, kcat = kcatH3 s-1, KmH3 = 2.391 uM
   in chr
4. pH3_dephos: pH3 [chr] => H3 [chr]
   rate = ((Kf * pH3) - (Kr * H3))
   with Kf = kpp s-1, Kr = 0 s-1
   in chr
5. pKNL1_BUB1a_binding: pKNL1 [chr] + BUB1a [chr] => pKNL1_bub1a [chr] + BUB1a_pknl1 [chr]
   rate = (((Kf * pKNL1) * BUB1a) - ((Kr * pKNL1_bub1a) * BUB1a_pknl1))
   with Kf = kbind s-1.uM-1, Kr = 0 s-1.uM-1
   in chr
6. H2A_phos_BUB1a: H2A [chr] <=> pH2A [chr]
   modifiers: I [chr], BUB1a [chr]
   rate = ((Vmax * H2A) / (Km_app + H2A))
   with Km_app = (KmH2AH3 * (1.0 + (I / KiacH2A))) uM, Vmax = (kcatH2AH3 * BUB1a) uM.s-1
   in chr
7. pH2A_dephos: pH2A [chr] => H2A [chr]
   rate = ((Kf * pH2A) - (Kr * H2A))
   with Kf = kpp s-1, Kr = 0 s-1
   in chr
8. BUB1a:pknl1_unbinding: BUB1a_pknl1 [chr] => BUB1a [chr]
   rate = ((Kf * BUB1a_pknl1) - (Kr * BUB1a))
   with Kf = (kbind * Kd) s-1, Kr = 0 s-1, Kd = 0.2 uM
   in chr
9. pH2A_SGO1_binding: pH2A [chr] + SGO1 [chr] <=> pH2A_SGO1 [chr]
   rate = (((Kf * pH2A) * SGO1) - (Kr * pH2A_SGO1))
   with Kf = kbind s-1.uM-1, Kr = (Kf * KdpH2ASgo1) s-1
   in chr
10. pH3_CPCi_binding: CPCi [chr] + pH3 [chr] <=> pH3_CPCi [chr]
   rate = (((Kf * CPCi) * pH3) - (Kr * pH3_CPCi))
   with Kf = kbind s-1.uM-1, Kr = (Kf * KdpH3) s-1
   in chr
11. pH2A:SGO1_CPCi_binding: CPCi [chr] + pH2A_SGO1 [chr] <=> pH2A_SGO1_CPCi [chr]
   rate = (((Kf * CPCi) * pH2A_SGO1) - (Kr * pH2A_SGO1_CPCi))
   with Kf = kbind s-1.uM-1, Kr = (Kf * KdSgo1) s-1
   in chr
12. CPC_cis_activation: CPCi [chr] <=> CPCa [chr]
   rate = ((Kf * CPCi) - (Kr * CPCa))
   with Kf = kcisCPC s-1, Kr = kppCPC s-1
   in chr
13. pH3:CPC_cis_activation: pH3_CPCi [chr] <=> pH3_CPCa [chr]
   rate = ((Kf * pH3_CPCi) - (Kr * pH3_CPCa))
   with Kf = kcisCPC s-1, Kr = kppCPC s-1
   in chr
14. pH2A:SGO1:CPC_cis_activation: pH2A_SGO1_CPCi [chr] <=> pH2A_SGO1_CPCa [chr]
   rate = ((Kf * pH2A_SGO1_CPCi) - (Kr * pH2A_SGO1_CPCa))
   with Kf = kcisCPC s-1, Kr = kppCPC s-1
   in chr
15. CPC_trans_activation_panCPCa: CPCi [chr] <=> CPCa [chr]
   modifiers: H3_CPCa [chr], pH3_CPCa [chr], SGO1_CPCa [chr], pH2A_SGO1_CPCa [chr]
   rate = ((Vmax * CPCi) / (Km + CPCi))
   with Km = KmCPC uM, Vmax = (kcatCPC * (CPCa + H3_CPCa + pH3_CPCa + SGO1_CPCa + pH2A_SGO1_CPCa)) uM.s-1
   in chr
16. pH3:CPC_trans_activation_panCPCa: pH3_CPCi [chr] <=> pH3_CPCa [chr]
   modifiers: CPCa [chr], H3_CPCa [chr], SGO1_CPCa [chr], pH2A_SGO1_CPCa [chr]
   rate = ((Vmax * pH3_CPCi) / (Km + pH3_CPCi))
   with Km = KmCPC uM, Vmax = (kcatCPC * (CPCa + H3_CPCa + pH3_CPCa + SGO1_CPCa + pH2A_SGO1_CPCa)) uM.s-1
   in chr
17. pH2A:SGO1:CPC_trans_activation_panCPCa: pH2A_SGO1_CPCi [chr] <=> pH2A_SGO1_CPCa [chr]
   modifiers: CPCa [chr], H3_CPCa [chr], pH3_CPCa [chr], SGO1_CPCa [chr]
   rate = ((Vmax * pH2A_SGO1_CPCi) / (Km + pH2A_SGO1_CPCi))
   with Km = KmCPC uM, Vmax = (kcatCPC * (CPCa + H3_CPCa + pH3_CPCa + SGO1_CPCa + pH2A_SGO1_CPCa)) uM.s-1
   in chr
18. pH3_CPCa_binding: CPCa [chr] + pH3 [chr] <=> pH3_CPCa [chr]
   rate = (((Kf * CPCa) * pH3) - (Kr * pH3_CPCa))
   with Kf = kbind s-1.uM-1, Kr = (Kf * KdpH3) s-1
   in chr
19. pH2A:SGO1_CPCa_binding: pH2A_SGO1 [chr] + CPCa [chr] <=> pH2A_SGO1_CPCa [chr]
   rate = (((Kf * pH2A_SGO1) * CPCa) - (Kr * pH2A_SGO1_CPCa))
   with Kf = kbind s-1.uM-1, Kr = (Kf * KdSgo1) s-1
   in chr
20. PLK1_activation_panCPCa: PLK1i [chr] <=> PLK1a [chr]
   modifiers: CPCa [chr], H3_CPCa [chr], pH3_CPCa [chr], SGO1_CPCa [chr], pH2A_SGO1_CPCa [chr]
   rate = ((Vmax * PLK1i) / (Km + PLK1i))
   with Km = KmCPCsub uM, Vmax = (kcatCPCsub * (CPCa + H3_CPCa + pH3_CPCa + SGO1_CPCa + pH2A_SGO1_CPCa)) uM.s-1
   in chr
21. PLK1_deactivation: PLK1a [chr] => PLK1i [chr]
   rate = ((Kf * PLK1a) - (Kr * PLK1i))
   with Kf = kpp s-1, Kr = 0 s-1
   in chr
22. TTKi_phos_panCPCa: TTKi [chr] <=> pTTKi [chr]
   modifiers: CPCa [chr], H3_CPCa [chr], pH3_CPCa [chr], SGO1_CPCa [chr], pH2A_SGO1_CPCa [chr]
   rate = ((Vmax * TTKi) / (Km + TTKi))
   with Km = KmCPCsub uM, Vmax = (kcatCPCsub * (CPCa + H3_CPCa + pH3_CPCa + SGO1_CPCa + pH2A_SGO1_CPCa)) uM.s-1
   in chr
23. pTTKi_dephos: pTTKi [chr] => TTKi [chr]
   rate = ((Kf * pTTKi) - (Kr * TTKi))
   with Kf = kpp s-1, Kr = 0 s-1
   in chr
24. TTKa_phos_panCPCa: TTKa [chr] <=> pTTKa [chr]
   modifiers: CPCa [chr], H3_CPCa [chr], pH3_CPCa [chr], SGO1_CPCa [chr], pH2A_SGO1_CPCa [chr]
   rate = ((Vmax * TTKa) / (Km + TTKa))
   with Km = KmCPCsub uM, Vmax = (kcatCPCsub * (CPCa + H3_CPCa + pH3_CPCa + SGO1_CPCa + pH2A_SGO1_CPCa)) uM.s-1
   in chr
25. pTTKa_dephos: pTTKa [chr] => TTKa [chr]
   rate = ((Kf * pTTKa) - (Kr * TTKa))
   with Kf = kpp s-1, Kr = 0 s-1
   in chr
26. NDC80_phos_panCPCa: NDC80 [chr] <=> pNDC80 [chr]
   modifiers: CPCa [chr], H3_CPCa [chr], pH3_CPCa [chr], SGO1_CPCa [chr], pH2A_SGO1_CPCa [chr]
   rate = ((Vmax * NDC80) / (Km + NDC80))
   with Km = KmCPCsub uM, Vmax = (kcatCPCsub * (CPCa + H3_CPCa + pH3_CPCa + SGO1_CPCa + pH2A_SGO1_CPCa)) uM.s-1
   in chr
27. pNDC80_dephos: pNDC80 [chr] => NDC80 [chr]
   rate = ((Kf * pNDC80) - (Kr * NDC80))
   with Kf = kppKT s-1, Kr = 0 s-1
   in chr
28. NDC80_TTKi_binding: NDC80 [chr] + TTKi [chr] <=> NDC80_TTKi [chr]
   rate = (((Kf * NDC80) * TTKi) - (Kr * NDC80_TTKi))
   with Kf = kbind s-1.uM-1, Kr = (Kf * KdNDC80TTK) s-1
   in chr
29. NDC80_pTTKi_binding: NDC80 [chr] + pTTKi [chr] <=> NDC80_pTTKi [chr]
   rate = (((Kf * NDC80) * pTTKi) - (Kr * NDC80_pTTKi))
   with Kf = kbind s-1.uM-1, Kr = (Kf * KdNDC80pTTK) s-1
   in chr
30. pNDC80_TTKi_binding: pNDC80 [chr] + TTKi [chr] <=> pNDC80_TTKi [chr]
   rate = (((Kf * pNDC80) * TTKi) - (Kr * pNDC80_TTKi))
   with Kf = kbind s-1.uM-1, Kr = (Kf * KdNDC80TTK * phiNdc80) s-1
   in chr
31. pNDC80_pTTKi_binding: pNDC80 [chr] + pTTKi [chr] <=> pNDC80_pTTKi [chr]
   rate = (((Kf * pNDC80) * pTTKi) - (Kr * pNDC80_pTTKi))
   with Kf = kbind s-1.uM-1, Kr = (Kf * KdNDC80pTTK * phiNdc80) s-1
   in chr
32. NDC80_TTKa_binding: NDC80 [chr] + TTKa [chr] <=> NDC80_TTKa [chr]
   rate = (((Kf * NDC80) * TTKa) - (Kr * NDC80_TTKa))
   with Kf = kbind s-1.uM-1, Kr = (Kf * KdNDC80TTK) s-1
   in chr
33. NDC80_pTTKa_binding: NDC80 [chr] + pTTKa [chr] <=> NDC80_pTTKa [chr]
   rate = (((Kf * NDC80) * pTTKa) - (Kr * NDC80_pTTKa))
   with Kf = kbind s-1.uM-1, Kr = (Kf * KdNDC80pTTK) s-1
   in chr
34. pNDC80_TTKa_binding: pNDC80 [chr] + TTKa [chr] <=> pNDC80_TTKa [chr]
   rate = (((Kf * pNDC80) * TTKa) - (Kr * pNDC80_TTKa))
   with Kf = kbind s-1.uM-1, Kr = (Kf * KdNDC80TTK * phiNdc80) s-1
   in chr
35. pNDC80_pTTKa_binding: pNDC80 [chr] + pTTKa [chr] <=> pNDC80_pTTKa [chr]
   rate = (((Kf * pNDC80) * pTTKa) - (Kr * pNDC80_pTTKa))
   with Kf = kbind s-1.uM-1, Kr = (Kf * KdNDC80pTTK * phiNdc80) s-1
   in chr
36. NDC80:TTK_cis_activation: NDC80_TTKi [chr] <=> NDC80_TTKa [chr]
   rate = ((Kf * NDC80_TTKi) - (Kr * NDC80_TTKa))
   with Kf = kcisTTK s-1, Kr = kppKT s-1
   in chr
37. pNDC80:TTK_cis_activation: pNDC80_TTKi [chr] <=> pNDC80_TTKa [chr]
   rate = ((Kf * pNDC80_TTKi) - (Kr * pNDC80_TTKa))
   with Kf = kcisTTK s-1, Kr = kppKT s-1
   in chr
38. NDC80:pTTK_cis_activation: pNDC80_pTTKi [chr] <=> pNDC80_pTTKa [chr]
   rate = ((Kf * pNDC80_pTTKi) - (Kr * pNDC80_pTTKa))
   with Kf = kcisTTK s-1, Kr = kppKT s-1
   in chr
39. pNDC80:pTTK_cis_activation: pNDC80_pTTKi [chr] <=> pNDC80_pTTKa [chr]
   rate = ((Kf * pNDC80_pTTKi) - (Kr * pNDC80_pTTKa))
   with Kf = kcisTTK s-1, Kr = kppKT s-1
   in chr
40. NDC80:TTK_trans_activation: NDC80_TTKi [chr] <=> NDC80_TTKa [chr]
   modifiers: TTKa [chr], pTTKa [chr], NDC80_pTTKa [chr], pNDC80_TTKa [chr], pNDC80_pTTKa [chr]
   rate = ((Vmax * NDC80_TTKi) / (Km + NDC80_TTKi))
   with Km = KmTTK uM, Vmax = (kcatTTK * (TTKa + pTTKa + NDC80_TTKa + NDC80_pTTKa + pNDC80_TTKa + pNDC80_pTTKa)) uM.s-1
   in chr
41. pNDC80:TTK_trans_activation: pNDC80_TTKi [chr] <=> pNDC80_TTKa [chr]
   modifiers: TTKa [chr], pTTKa [chr], NDC80_TTKa [chr], NDC80_pTTKa [chr], pNDC80_pTTKa [chr]
   rate = ((Vmax * pNDC80_TTKi) / (Km + pNDC80_TTKi))
   with Km = KmTTK uM, Vmax = (kcatTTK * (TTKa + pTTKa + NDC80_TTKa + NDC80_pTTKa + pNDC80_TTKa + pNDC80_pTTKa)) uM.s-1
   in chr
42. NDC80:pTTK_trans_activation: NDC80_pTTKi [chr] <=> NDC80_pTTKa [chr]
   modifiers: TTKa [chr], pTTKa [chr], NDC80_TTKa [chr], pNDC80_TTKa [chr], pNDC80_pTTKa [chr]
   rate = ((Vmax * NDC80_pTTKi) / (Km + NDC80_pTTKi))
   with Km = KmTTK uM, Vmax = (kcatTTK * (TTKa + pTTKa + NDC80_TTKa + NDC80_pTTKa + pNDC80_TTKa + pNDC80_pTTKa)) uM.s-1
   in chr
43. pNDC80:pTTK_trans_activation: pNDC80_pTTKi [chr] <=> pNDC80_pTTKa [chr]
   modifiers: TTKa [chr], pTTKa [chr], NDC80_TTKa [chr], NDC80_pTTKa [chr], pNDC80_TTKa [chr]
   rate = ((Vmax * pNDC80_pTTKi) / (Km + pNDC80_pTTKi))
   with Km = KmTTK uM, Vmax = (kcatTTK * (TTKa + pTTKa + NDC80_TTKa + NDC80_pTTKa + pNDC80_TTKa + pNDC80_pTTKa)) uM.s-1
   in chr
44. KNL1_phos_panTTK: KNL1 [chr] <=> pKNL1 [chr]
   modifiers: TTKa [chr], pTTKa [chr], NDC80_TTKa [chr], NDC80_pTTKa [chr], pNDC80_TTKa [chr], pNDC80_pTTKa [chr]
   rate = ((Vmax * KNL1) / (Km + KNL1))
   with Km = kmTTKsub uM, Vmax = (kcatTTKsub * (TTKa + pTTKa + NDC80_TTKa + NDC80_pTTKa + pNDC80_TTKa + pNDC80_pTTKa)) uM.s-1
   in chr
45. pKNL1_dephos: pKNL1 [chr] => KNL1 [chr]
   rate = ((Kf * pKNL1) - (Kr * KNL1))
   with Kf = kppKT s-1, Kr = 0 s-1
   in chr
46. TTK_cis_activation: TTKi [chr] <=> TTKa [chr]
   rate = ((Kf * TTKi) - (Kr * TTKa))
   with Kf = kcisTTK s-1, Kr = kpp s-1
   in chr
47. pTTK_cis_activation: pTTKi [chr] <=> pTTKa [chr]
   rate = ((Kf * pTTKi) - (Kr * pTTKa))
   with Kf = kcisTTK s-1, Kr = kpp s-1
   in chr
48. TTKi_phos_PLK1a: TTKi [chr] <=> pTTKi [chr]
   modifier: PLK1a [chr]
   rate = ((Vmax * TTKi) / (Km + TTKi))
   with Km = KmPLK1 uM, Vmax = (kcatPLK1 * PLK1a) uM.s-1
   in chr
49. TTKa_phos_PLK1a: TTKa [chr] <=> pTTKa [chr]
   modifier: PLK1a [chr]
   rate = ((Vmax * TTKa) / (Km + TTKa))
   with Km = KmPLK1 uM, Vmax = (kcatPLK1 * PLK1a) uM.s-1
   in chr
50. TTK_trans_activation: TTKi [chr] <=> TTKa [chr]
   modifiers: pTTKa [chr], NDC80_TTKa [chr], NDC80_pTTKa [chr], pNDC80_TTKa [chr], pNDC80_pTTKa [chr]
   rate = ((Vmax * TTKi) / (Km + TTKi))
   with Km = KmTTK uM, Vmax = (kcatTTK * (TTKa + pTTKa + NDC80_TTKa + NDC80_pTTKa + pNDC80_TTKa + pNDC80_pTTKa)) uM.s-1
   in chr
51. pTTK_trans_activation: pTTKi [chr] <=> pTTKa [chr]
   modifiers: TTKa [chr], NDC80_TTKa [chr], NDC80_pTTKa [chr], pNDC80_TTKa [chr], pNDC80_pTTKa [chr]
   rate = ((Vmax * pTTKi) / (Km + pTTKi))
   with Km = KmTTK uM, Vmax = (kcatTTK * (TTKa + pTTKa + NDC80_TTKa + NDC80_pTTKa + pNDC80_TTKa + pNDC80_pTTKa)) uM.s-1
   in chr
52. KNL1_phos_PLK1a: KNL1 [chr] <=> pKNL1 [chr]
   modifier: PLK1a [chr]
   rate = ((Vmax * KNL1) / (Km + KNL1))
   with Km = KmPLK1 uM, Vmax = (kcatPLK1 * PLK1a) uM.s-1
   in chr
53. HASPIN_activation_panCPCa: HASPINi [chr] <=> HASPINa [chr]
   modifiers: CPCa [chr], H3_CPCa [chr], pH3_CPCa [chr], SGO1_CPCa [chr], pH2A_SGO1_CPCa [chr]
   rate = ((Vmax * HASPINi) / (Km + HASPINi))
   with Km = KmCPCsub uM, Vmax = (kcatCPCsub * (CPCa + H3_CPCa + pH3_CPCa + SGO1_CPCa + pH2A_SGO1_CPCa)) uM.s-1
   in chr
54. SGO1_CPCi_binding: SGO1 [chr] + CPCi [chr] <=> SGO1_CPCi [chr]
   rate = (((Kf * SGO1) * CPCi) - (Kr * SGO1_CPCi))
   with Kf = kbind s-1.uM-1, Kr = (Kf * KdSgo1) s-1
   in chr
55. SGO1:CPCi_pH2A_binding: SGO1_CPCi [chr] + pH2A [chr] <=> pH2A_SGO1_CPCi [chr]
   rate = (((Kf * SGO1_CPCi) * pH2A) - (Kr * pH2A_SGO1_CPCi))
   with Kf = kbind s-1.uM-1, Kr = (Kf * KdpH2ASgo1) s-1
   in chr
56. SGO1_CPCa_binding: SGO1 [chr] + CPCa [chr] <=> SGO1_CPCa [chr]
   rate = (((Kf * SGO1) * CPCa) - (Kr * SGO1_CPCa))
   with Kf = kbind s-1.uM-1, Kr = (Kf * KdSgo1) s-1
   in chr
57. SGO1:CPCa_pH2A_binding: SGO1_CPCa [chr] + pH2A [chr] <=> pH2A_SGO1_CPCa [chr]
   rate = (((Kf * SGO1_CPCa) * pH2A) - (Kr * pH2A_SGO1_CPCa))
   with Kf = kbind s-1.uM-1, Kr = (Kf * KdpH2ASgo1) s-1
   in chr
58. SGO1:CPC_cis_activation: SGO1_CPCi [chr] <=> SGO1_CPCa [chr]
   rate = ((Kf * SGO1_CPCi) - (Kr * SGO1_CPCa))
   with Kf = kcisCPC s-1, Kr = kppCPC s-1
   in chr
59. SGO1:CPC_trans_activation_panCPCa: SGO1_CPCi [chr] <=> SGO1_CPCa [chr]
   modifiers: CPCa [chr], H3_CPCa [chr], pH3_CPCa [chr], pH2A_SGO1_CPCa [chr]
   rate = ((Vmax * SGO1_CPCi) / (Km + SGO1_CPCi))
   with Km = KmCPC uM, Vmax = (kcatCPC * (CPCa + H3_CPCa + pH3_CPCa + SGO1_CPCa + pH2A_SGO1_CPCa)) uM.s-1
   in chr
60. H3_CPCi_binding: H3 [chr] + CPCi [chr] <=> H3_CPCi [chr]
   rate = (((Kf * H3) * CPCi) - (Kr * H3_CPCi))
   with Kf = kbind s-1.uM-1, Kr = (Kf * KdH3) s-1
   in chr
61. H3:CPC_cis_activation: H3_CPCi [chr] <=> H3_CPCa [chr]
   rate = ((Kf * H3_CPCi) - (Kr * H3_CPCa))
   with Kf = kcisCPC s-1, Kr = kppCPC s-1
   in chr
62. H3:CPC_trans_activation_panCPCa: H3_CPCi [chr] <=> H3_CPCa [chr]
   modifiers: CPCa [chr], pH3_CPCa [chr], SGO1_CPCa [chr], pH2A_SGO1_CPCa [chr]
   rate = ((Vmax * H3_CPCi) / (Km + H3_CPCi))
   with Km = KmCPC uM, Vmax = (kcatCPC * (CPCa + H3_CPCa + pH3_CPCa + SGO1_CPCa + pH2A_SGO1_CPCa)) uM.s-1
   in chr
63. H3_CPCa_binding: H3 [chr] + CPCa [chr] <=> H3_CPCa [chr]
   rate = (((Kf * H3) * CPCa) - (Kr * H3_CPCa))
   with Kf = kbind s-1.uM-1, Kr = (Kf * KdH3) s-1
   in chr
64. NDC80:TTKi_phos_panCPCa: NDC80_TTKi [chr] <=> pNDC80_TTKi [chr]
   modifiers: CPCa [chr], H3_CPCa [chr], pH3_CPCa [chr], SGO1_CPCa [chr], pH2A_SGO1_CPCa [chr]
   rate = ((Vmax * NDC80_TTKi) / (Km + NDC80_TTKi))
   with Km = KmCPCsub uM, Vmax = (kcatCPCsub * (CPCa + H3_CPCa + pH3_CPCa + SGO1_CPCa + pH2A_SGO1_CPCa)) uM.s-1
   in chr
65. NDC80:pTTKi_phos_panCPCa: NDC80_pTTKi [chr] <=> pNDC80_pTTKi [chr]
   modifiers: CPCa [chr], H3_CPCa [chr], pH3_CPCa [chr], SGO1_CPCa [chr], pH2A_SGO1_CPCa [chr]
   rate = ((Vmax * NDC80_pTTKi) / (Km + NDC80_pTTKi))
   with Km = KmCPCsub uM, Vmax = (kcatCPCsub * (CPCa + H3_CPCa + pH3_CPCa + SGO1_CPCa + pH2A_SGO1_CPCa)) uM.s-1
   in chr
66. NDC80:pTTKa_phos_panCPCa: NDC80_pTTKa [chr] <=> pNDC80_pTTKa [chr]
   modifiers: CPCa [chr], H3_CPCa [chr], pH3_CPCa [chr], SGO1_CPCa [chr], pH2A_SGO1_CPCa [chr]
   rate = ((Vmax * NDC80_pTTKa) / (Km + NDC80_pTTKa))
   with Km = KmCPCsub uM, Vmax = (kcatCPCsub * (CPCa + H3_CPCa + pH3_CPCa + SGO1_CPCa + pH2A_SGO1_CPCa)) uM.s-1
   in chr
67. pNDC80:TTKi_dephos: pNDC80_TTKi [chr] => NDC80_TTKi [chr]
   rate = ((Kf * pNDC80_TTKi) - (Kr * NDC80_TTKi))
   with Kf = kppKT s-1, Kr = 0 s-1
   in chr
68. NDC80:TTKi_phosalt_panCPCa: NDC80_TTKi [chr] <=> NDC80_pTTKi [chr]
   modifiers: CPCa [chr], H3_CPCa [chr], pH3_CPCa [chr], SGO1_CPCa [chr], pH2A_SGO1_CPCa [chr]
   rate = ((Vmax * NDC80_TTKi) / (Km + NDC80_TTKi))
   with Km = KmCPCsub uM, Vmax = (kcatCPCsub * (CPCa + H3_CPCa + pH3_CPCa + SGO1_CPCa + pH2A_SGO1_CPCa)) uM.s-1
   in chr
69. NDC80:pTTKi_dephos: NDC80_pTTKi [chr] => NDC80_TTKi [chr]
   rate = ((Kf * NDC80_pTTKi) - (Kr * NDC80_TTKi))
   with Kf = kppKT s-1, Kr = 0 s-1
   in chr
70. NDC80:TTKi_phos_PLK1a: NDC80_TTKi [chr] <=> NDC80_pTTKi [chr]
   modifier: PLK1a [chr]
   rate = ((Vmax * NDC80_TTKi) / (Km + NDC80_TTKi))
   with Km = KmPLK1 uM, Vmax = (kcatPLK1 * PLK1a) uM.s-1
   in chr
71. pNDC80:pTTKi_dephos: pNDC80_pTTKi [chr] => NDC80_pTTKi [chr]
   rate = ((Kf * pNDC80_pTTKi) - (Kr * NDC80_pTTKi))
   with Kf = kppKT s-1, Kr = 0 s-1
   in chr
72. pNDC80:pTTKi_dephosalt: pNDC80_pTTKi [chr] => pNDC80_TTKi [chr]
   rate = ((Kf * pNDC80_pTTKi) - (Kr * pNDC80_TTKi))
   with Kf = kppKT s-1, Kr = 0 s-1
   in chr
73. pNDC80:TTKa_dephos: pNDC80_TTKa [chr] => NDC80_TTKa [chr]
   rate = ((Kf * pNDC80_TTKa) - (Kr * NDC80_TTKa))
   with Kf = kppKT s-1, Kr = 0 s-1
   in chr
74. NDC80:TTKa_phosalt_panCPCa: NDC80_TTKa [chr] <=> NDC80_pTTKa [chr]
   modifiers: CPCa [chr], H3_CPCa [chr], pH3_CPCa [chr], SGO1_CPCa [chr], pH2A_SGO1_CPCa [chr]
   rate = ((Vmax * NDC80_TTKa) / (Km + NDC80_TTKa))
   with Km = KmCPCsub uM, Vmax = (kcatCPCsub * (CPCa + H3_CPCa + pH3_CPCa + SGO1_CPCa + pH2A_SGO1_CPCa)) uM.s-1
   in chr
75. NDC80:pTTKa_dephos: NDC80_pTTKa [chr] => NDC80_TTKa [chr]
   rate = ((Kf * NDC80_pTTKa) - (Kr * NDC80_TTKa))
   with Kf = kppKT s-1, Kr = 0 s-1
   in chr
76. NDC80:TTKa_phos_PLK1a: NDC80_TTKa [chr] <=> NDC80_pTTKa [chr]
   modifier: PLK1a [chr]
   rate = ((Vmax * NDC80_TTKa) / (Km + NDC80_TTKa))
   with Km = KmPLK1 uM, Vmax = (kcatPLK1 * PLK1a) uM.s-1
   in chr
77. pNDC80:pTTKa_dephos: pNDC80_pTTKa [chr] => NDC80_pTTKa [chr]
   rate = ((Kf * pNDC80_pTTKa) - (Kr * NDC80_pTTKa))
   with Kf = kppKT s-1, Kr = 0 s-1
   in chr
78. pNDC80:pTTKa_dephosalt: pNDC80_pTTKa [chr] => pNDC80_TTKa [chr]
   rate = ((Kf * pNDC80_pTTKa) - (Kr * pNDC80_TTKa))
   with Kf = kppKT s-1, Kr = 0 s-1
   in chr
79. pNDC80:TTKa_phos_panCPCa: pNDC80_TTKa [chr] <=> pNDC80_pTTKa [chr]
   modifiers: CPCa [chr], H3_CPCa [chr], pH3_CPCa [chr], SGO1_CPCa [chr], pH2A_SGO1_CPCa [chr]
   rate = ((Vmax * pNDC80_TTKa) / (Km + pNDC80_TTKa))
   with Km = KmCPCsub uM, Vmax = (kcatCPCsub * (CPCa + H3_CPCa + pH3_CPCa + SGO1_CPCa + pH2A_SGO1_CPCa)) uM.s-1
   in chr
80. pNDC80:TTKa_phos_PLK1a: pNDC80_TTKa [chr] <=> pNDC80_pTTKa [chr]
   modifier: PLK1a [chr]
   rate = ((Vmax * pNDC80_TTKa) / (Km + pNDC80_TTKa))
   with Km = KmPLK1 uM, Vmax = (kcatPLK1 * PLK1a) uM.s-1
   in chr
81. pNDC80:TTKi_phos_panCPCa: pNDC80_TTKi [chr] <=> pNDC80_pTTKi [chr]
   modifiers: CPCa [chr], H3_CPCa [chr], pH3_CPCa [chr], SGO1_CPCa [chr], pH2A_SGO1_CPCa [chr]
   rate = ((Vmax * pNDC80_TTKi) / (Km + pNDC80_TTKi))
   with Km = KmCPCsub uM, Vmax = (kcatCPCsub * (CPCa + H3_CPCa + pH3_CPCa + SGO1_CPCa + pH2A_SGO1_CPCa)) uM.s-1
   in chr
82. pNDC80:TTKi_phos_PLK1a: pNDC80_TTKi [chr] <=> pNDC80_pTTKi [chr]
   modifier: PLK1a [chr]
   rate = ((Vmax * pNDC80_TTKi) / (Km + pNDC80_TTKi))
   with Km = KmPLK1 uM, Vmax = (kcatPLK1 * PLK1a) uM.s-1
   in chr
83. NDC80:TTKa_phos_panCPCa: NDC80_TTKa [chr] => pNDC80_TTKa [chr]
   modifiers: CPCa [chr], H3_CPCa [chr], pH3_CPCa [chr], SGO1_CPCa [chr], pH2A_SGO1_CPCa [chr]
   rate = ((Vmax * NDC80_TTKa) / (Km + NDC80_TTKa))
   with Km = KmCPCsub uM, Vmax = (kcatCPCsub * (CPCa + H3_CPCa + pH3_CPCa + SGO1_CPCa + pH2A_SGO1_CPCa)) uM.s-1
   in chr
84. H3S10rep_phos_panCPCa: H3S10rep [chr] <=> pH3S10rep [chr]
   modifiers: CPCa [chr], H3_CPCa [chr], pH3_CPCa [chr], SGO1_CPCa [chr], pH2A_SGO1_CPCa [chr]
   rate = ((Vmax * H3S10rep) / (Km + H3S10rep))
   with Km = KmCPCsub uM, Vmax = (kcatCPCsub * (CPCa + H3_CPCa + pH3_CPCa + SGO1_CPCa + pH2A_SGO1_CPCa)) uM.s-1
   in chr
85. pH3S10rep_dephos: pH3S10rep [chr] => H3S10rep [chr]
   rate = ((Kf * pH3S10rep) - (Kr * H3S10rep))
   with Kf = kpp s-1, Kr = 0 s-1
   in chr
86. pKNL1:bub1a_unbinding: pKNL1_bub1a [chr] => pKNL1 [chr]
   rate = ((Kf * pKNL1_bub1a) - (Kr * pKNL1))
   with Kf = (kbind * Kd) s-1, Kr = 0 s-1, Kd = 0.2 uM
   in chr
87. H2A_phos_BUB1a:pknl1: H2A [chr] <=> pH2A [chr]
   modifiers: I [chr], BUB1a_pknl1 [chr]
   rate = ((Vmax * H2A) / (Km_app + H2A))
   with Km_app = (KmH2AH3 * (1.0 + (I / KiacH2A))) uM, Vmax = (kcatH2AH3 * BUB1a_pknl1) uM.s-1
   in chr

Parameters
kpp = (kpp_ref * (0.5 + ((SGO1 + pH2A_SGO1 + pH2A_SGO1_CPCi + pH2A_SGO1_CPCa + SGO1_CPCi + SGO1_CPCa) / (SGO1 + pH2A_SGO1 + pH2A_SGO1_CPCi + pH2A_SGO1_CPCa + SGO1_CPCi + SGO1_CPCa + SGO1_ic)))) s-1; HASPIN_ic = (((HASPIN_copiespc * chrN_scaling) / avogadrosnumber) * (mol2umol / (has_vol * cum2liter))) uM; Dimmob = 0 um2.s-1; Dcyt = 1 um2.s-1; PLK1_ic = (((PLK1_copiespc * chrN_scaling) / avogadrosnumber) * (mol2umol / (cyt_vol * cum2liter))) uM; PLK1a_frac = 0.1; kcatCPC = 0.0205 s-1; KmCPC = 82.41 uM; kin_y1 = ((chrH * 0.5) - (kinH * 0.5)) um; chrH = 3.4 um; chrW = 1.3 um; kinH = 0.3 um
kinW = 0.075 um; Histone_ic = (max_nucleosome * 2.0 * nucleosome_acces * condensation_state) uM; kin_y2 = ((chrH * 0.5) + (kinH * 0.5)) um; L_kin_x2 = (x_mid - (KK_disSim / 2.0)) um; x_mid = (chrW / 2.0) um; KK_disRef = 0.575 um; R_kin_x1 = (x_mid + (KK_disSim / 2.0)) um; L_kin_x1 = (x_mid - (KK_disSim / 2.0) - kinW) um; R_kin_x2 = (x_mid + (KK_disSim / 2.0) + kinW) um; Histone_densadj = (KK_disRef / KK_disSim); Dslow_histones = (Da * alpha * ((t + t_step) ^ (alpha - 1.0))) um2.s-1; hasW = 0.1 um
hasH = chrH um; KK_disSim = 0.575 um; kbind = 0.2 uM-1.s-1; kppKT = (kpp_ref * (0.5 + ((SGO1 + pH2A_SGO1 + pH2A_SGO1_CPCi + pH2A_SGO1_CPCa + SGO1_CPCi + SGO1_CPCa) / (SGO1 + pH2A_SGO1 + pH2A_SGO1_CPCi + pH2A_SGO1_CPCa + SGO1_CPCi + SGO1_CPCa + SGO1_ic)))) s-1; KNL1_ic = ((KNL1_copiespc / avogadrosnumber) * (mol2umol / (chr_number * kin_vol * cum2liter))) uM; SGO1_ic = (((SGO1_copiespc * chrN_scaling) / avogadrosnumber) * (mol2umol / (cyt_vol * cum2liter))) uM; KdpH3 = 0.09 uM; CPC_ic = (((CPC_copiespc * chrN_scaling) / avogadrosnumber) * (mol2umol / (cyt_vol * cum2liter))) uM; kcisCPC = 1.07e-07 s-1; PLK1i_frac = (1.0 - PLK1a_frac); TTK_ic = (((TTK_copiespc * chrN_scaling) / avogadrosnumber) * (mol2umol / (cyt_vol * cum2liter))) uM; NDC80_ic = ((NDC80_copiespc / avogadrosnumber) * (mol2umol / (chr_number * kin_vol * cum2liter))) uM
KdNDC80TTK = 8.7 uM; phiNdc80 = 0.1; KdNDC80pTTK = 0.21 uM; kcisTTK = 5e-05 s-1; kcatTTK = 1.5833 s-1; KmTTK = 54 uM; TTKa_frac = 0.1; TTKi_frac = (1.0 - TTKa_frac); KdSgo1 = 0.0528 uM; chr_number = 46; vcell_depth = 1 um; kcatPLK1 = 12 s-1
KmPLK1 = 79 uM; BUB1_ic = (((BUB1_copiespc * chrN_scaling) / avogadrosnumber) * (mol2umol / (cyt_vol * cum2liter))) uM; KdpH2ASgo1 = 0.1 uM; KdH3 = 0.38 uM; t_step = 10 s; alpha = 0.5; Da = 0.001 um2; KiacH2A = (((KmH2AH3 * kbind) - kcatH2AH3) / kbind) uM; kcatH2AH3 = 1.71 s-1; I_arms = 0.6; I_cent = 0.1; Havail_arms = (1.0 - I_arms)
Havail_cent = (1.0 - I_cent); chr_vol = (3.1416 * ((chrW / 4.0) ^ 2.0) * chrH) um3; voxelL = 0.5 um; avogadrosnumber = 6.02214e+23 mol-1; mol2umol = 1e+06; cum2liter = 1e-15; CPC_copiespc = 399013; NDC80_copiespc = 292919; kinL = voxelL um; kin_vol = (kinH * (kinW * 2.0) * kinL) um3; KNL1_copiespc = 146459; BUB1_copiespc = 325994
SGO1_copiespc = 476121; TTK_copiespc = 149153; HASPIN_copiespc = 105676; hasL = voxelL um; has_vol = (hasH * hasW * hasL) um3; PLK1_copiespc = 1.30507e+06; max_nucleosome = 400 uM; nucleosome_acces = 0.15; L_has_x3 = (x_mid - (hasW / 2.0)) um; R_has_x4 = (x_mid + (hasW / 2.0)) um; kcatH3 = 0.467 s-1; condensation_state = 1
chrN_scaling = 0.00966955; cyt_vol = ((chrW * voxelL * chrH) - chr_vol) um3; CPCi_frac = (1.0 - CPCa_frac); kcatCPCsub = 0.7 s-1; KmCPCsub = 22.12 uM; kppCPC = 0.00063 s-1; kcatTTKsub = 0.0342 s-1; kmTTKsub = 19.2 uM; CPCa_frac = 0.6; Dslow_kt = (Da_kt * alpha_kt * ((t + t_step) ^ (alpha_kt - 1.0))) um2.s-1; alpha_kt = 0.5; Da_kt = 0.001 um2
KmH2AH3 = 10.4 uM; kpp_ref = 0.01 s-1